Ligand: pancreatic polypeptide
Type: peptide

Targets:
- Y1 receptor [Npy1r] (agonist, full agonist; pKi 7.0; rat; PMID 9145427)
- Y4 receptor [NPY4R] (agonist, full agonist; pKi 10.0; human; PMID 16807358)
- Y4 receptor [Npy4r] (agonist, full agonist; pKi 10.7; mouse; PMID 16807358)
- Y4 receptor [Npy4r] (agonist, full agonist; pKi 10.3-10.8; rat; PMID 9145427, 8643536, 9210181)
- Y5 receptor [NPY5R] (agonist, full agonist; pKi 6.4; human; PMID 8824284)
- Y5 receptor [Npy5r] (agonist, full agonist; pKi 6.5; rat; PMID 8824284)